Organism: Homo sapiens
Source: Ramilowski location, location

Members (38):
- CALR, CALR3, CALU, CES1, COLGALT1, DNAJB11, EDEM2, ERLEC1, ERP27, ERP29, ERP44, FKBP14, FLT3, FOXRED2, H6PD, HSP90B1, HSPA5, HYOU1, OS9, P4HA1, P4HA2, P4HB, PACS2, PDIA4, POGLUT1, PPIB, RCN1, RCN2, RDH5, RNASET2, SERPINH1, SIL1, SUMF1, SUMF2, TOR1A, TXNDC12, UGGT1, UGGT2

Category: endoplasmic reticulum lumen